Organism: Homo sapiens

Regulation collected from pathway and interaction resources:
1. Signalling regulators without a cited paper, each activates [this gene product]: MAPK1, MAPK3, PLCG1, PLCG2 [Wang]
2. E2F4 (Transcription factor E2F4) regulates transcription of [this gene product] [HTRIdb; PMID 17531812]
3. Binding partners, no direction known: LCE2B [HuRI, IntAct; PMID 32296183]; MYO10 [HPRD, SPIKE; PMID 16169070]; NTAQ1 [HINT, HuRI, IntAct; PMID 33961781, 32296183]

Intercellular roles and location: extracellular, intracellular, receptor, secreted, secreted enzyme

Target: PLA2G10
Identifier: O15496
Protein name: Group 10 secretory phospholipase A2